FAM180A
Organism: Homo sapiens
Identifier: Q6UWF9
Protein name: Protein FAM180A

Regulation collected from pathway and interaction resources:
- AR (Androgen receptor) regulates transcription of FAM180A [HTRIdb; PMID 20610535]

Intercellular roles and location: ecm, secreted